MNXR133855: D-alanine--D-alanine ligase

Reaction: D-alanine (MNXM1105731) + ATP (MNXM3) + (2R)-hydroxypentanoate (MNXM48366) = D-Alanyl-D-2-hydroxyvalerate (MNXM164705) + ADP (MNXM40333) + phosphate (MNXM9)
Not balanced or not checked.
Compounds:
- D-alanine (MNXM1105731; chebi:57416), C3H7NO2, charge 0, SMILES C[C@@H]([NH3+])C(=O)[O-]
- ATP (MNXM3; chebi:30616), C10H12N5O13P3, charge -4, SMILES NC1=NC=NC2=C1N=CN2[C@@H]1O[C@H](COP(=O)([O-])OP(=O)([O-])OP(=O)([O-])[O-])[C@@H](O)[C@H]1O
- (2R)-hydroxypentanoate (MNXM48366; chebi:232385), C5H9O3, charge -1, SMILES CCC[C@@H](O)C(=O)[O-]
- D-Alanyl-D-2-hydroxyvalerate (MNXM164705; sabiorkM:23436)
- ADP (MNXM40333; chebi:456216), C10H12N5O10P2, charge -3, SMILES NC1=NC=NC2=C1N=CN2[C@@H]1O[C@H](COP(=O)([O-])OP(=O)([O-])[O-])[C@@H](O)[C@H]1O
- phosphate (MNXM9; chebi:43474), HO4P, charge -2, SMILES [H]OP(=O)([O-])[O-]
EC numbers: 6.3.2.4 (D-alanine--D-alanine ligase)

The same reaction in each source database:
- SABIO-RK 9627: ATP + D-Alanine + D-2-Hydroxyvalerate = ADP + Phosphate + D-Alanyl-D-2-hydroxyvalerate
